Candidate Homo sapiens genes, from OCR of the figure and alias matching: LIF, CNTF, IL11, OSM, STAT3

Caption: Schematic representation of STAT3 signaling pathway.
Paper: Computer-aided prediction of inhibitors against STAT3 for managing COVID-19 associated cytokine storm. Anjali Dhall, et al. Comput Biol Med. 2021 Oct;137:104780-104780. PMC8378993, F1
Pathway figure: Computer-aided prediction of inhibitors against STAT3 for managing COVID-19 associated cytokine storm
